Janus kinase 2
KEGG ortholog K04447
Symbol: JAK2
EC: 2.7.10.2

Pathways:
  EGFR tyrosine kinase inhibitor resistance (map01521)
  Chemokine signaling pathway (map04062)
  Hormone signaling (map04081)
  Efferocytosis (map04148)
  PI3K-Akt signaling pathway (map04151)
  Necroptosis (map04217)
  Signaling pathways regulating pluripotency of stem cells (map04550)
  JAK-STAT signaling pathway (map04630)
  Th1 and Th2 cell differentiation (map04658)
  Th17 cell differentiation (map04659)
  Cholinergic synapse (map04725)
  map04900 (map04900)
  Prolactin signaling pathway (map04917)
  Adipocytokine signaling pathway (map04920)
  AGE-RAGE signaling pathway in diabetic complications (map04933)
  Growth hormone synthesis, secretion and action (map04935)
  Leishmaniasis (map05140)
  Toxoplasmosis (map05145)
  Tuberculosis (map05152)
  Hepatitis B (map05161)
  Influenza A (map05164)
  Kaposi sarcoma-associated herpesvirus infection (map05167)
  Herpes simplex virus 1 infection (map05168)
  Pathways in cancer (map05200)
  Chemical carcinogenesis - receptor activation (map05207)
  PD-L1 expression and PD-1 checkpoint pathway in cancer (map05235)
  Lipid and atherosclerosis (map05417)

Diseases:
  Acute myeloid leukemia (H00003)
  Polycythemia vera (H00012)
  Congenital polycythemia (H00236)
  Budd-Chiari syndrome (H01433)
  Myelofibrosis (H01605)
  Essential thrombocythemia (H01612)
  Myelodysplastic/myeloproliferative neoplasms (H02410)
  Chronic myelomonocytic leukemia (H02411)
  Atypical chronic myeloid leukemia (H02412)

Functional classification:
  KEGG Orthology (KO) > Brite Hierarchies > Protein families: metabolism > Protein kinases
  Enzymes > 2. Transferases > 2.7  Transferring phosphorus-containing groups > 2.7.10  Protein-tyrosine kinases > 2.7.10.2  non-specific protein-tyrosine kinase
  Protein kinases > Non-receptor tyrosine kinases > JAK family [OT]

Genes in model organisms:
  Homo sapiens (human): JAK2
  Mus musculus (house mouse): Jak2
  Drosophila melanogaster (fruit fly): hop
  Rattus norvegicus (rat): Jak2
  Danio rerio (zebrafish): jak2b, jak2a

Cross-references:
  GO: 0004715

References:
  Wallace TA and Sayeski PP. Jak2 tyrosine kinase: a mediator of both housekeeping and ligand-dependent gene expression? Cell Biochem Biophys 44:213-22 (2006) doi:10.1385/CBB:44:2:213
  Saltzman A et al. Cloning and characterization of human Jak-2 kinase: high mRNA expression in immune cells and muscle tissue. Biochem Biophys Res Commun 246:627-33 (1998) PMID:9618263
